DPH2 (Homo sapiens): relations recorded in Comparative Toxicogenomics Database
Gene-to-gene relations here were derived automatically, often by joining two papers through a shared chemical. They need not mean that one gene acts on the other.

DPH2 has its state changed by ABCC1 [PMID 12018890, 23052202, 26598702]; AQP9 [PMID 15336539, 16968895, 19100828, 23563754, 25953102, 26598702]; CSF3 [PMID 22940758, 26598702]; OGA; SLC2A1 [PMID 17064664, 26598702].
DPH2 is affected by 17beta-estradiol [PMID 23019147, 31614463]; 4,4'-sulfonyldiphenol [PMID 31601247]; Arsenic Trioxide [PMID 26598702]; FR900359 [PMID 37730182]; acrolein [PMID 32699268]; acrylamide [PMID 32763439]; all-trans-retinoic acid [PMID 23724009, 33167477]; alpha-pinene [PMID 32699268]; atrazine [PMID 22378314]; cadmium atom [PMID 35301059]; cisplatin [PMID 27594783]; copper(II) sulfate [PMID 19549813]; cylindrospermopsin [PMID 24921660]; diazinon [PMID 22964155]; dicrotophos [PMID 28302478]; enzyme inhibitor [PMID 23301498]; ethyl methanesulfonate [PMID 23649840]; hydrogen peroxide [PMID 20044591]; irinotecan [PMID 18927307]; methyl methanesulfonate [PMID 23649840]; nickel atom [PMID 25583101]; ozone [PMID 32699268]; perfluorononanoic acid [PMID 32588087]; temozolomide [PMID 31758290]; urethane [PMID 28818685].
DPH2 is affected by valproic acid [PMID 23179753]; volatile organic compound [PMID 32699268].